Candidate Homo sapiens genes, from OCR of the figure and alias matching: MAP2K2, TBCC, MAP2K1, HRAS, BRAF

Caption: The RAS/MAP (mitogen‐activated protein) kinase signalling pathway. (A) Binding of growth factors (GF) to the receptor stimulates binding of adaptor proteins including SHP2 and SOS1. This in turn activates RAS (HRAS and KRAS are active in different tissues) by displacing bound GDP with GTP. GTP‐bound RAS activates BRAF which activates MEK1/MEK2 via a cascade of phosphorylation, ultimately leading to activation of multiple transcription factors in the nucleus. Activity of RAS is limited by the hydrolysis of GTP back to GDP which is regulated by neurofibromin. (B,C) Characteristic facial features in children with Noonan's syndrome (B) and cardio‐facio‐cutaneous (CFC) syndrome (C). Parental/guardian informed consent was obtained for the publication of these figures.
Paper: Genetic aspects of birth defects: new understandings of old problems. Katrina R Prescott, et al. Arch Dis Child Fetal Neonatal Ed. 2007 Jul;92(4):F308-F314. PMC2675440, Figure 4
Pathway figure: Genetic aspects of birth defects: new understandings of old problems
